Unfolded protein response (UPR) signaling pathway
Structural and Functional Significance of the Endoplasmic Reticulum Unfolded Protein Response Transducers and Chaperones at the Mitochondria–ER Contacts: A Cancer Perspective. Giuseppina Amodio, et al. Front Cell Dev Biol. 2021;9:641194. PMC8033034, F1

The unfolded protein response (UPR) signaling pathway. In unstressed conditions (upper box), the activation of inositol-requiring enzyme 1a (IRE1α), pancreatic ER kinase (PERK), and activating transcription factor 6a (ATF6α) is inhibited by the binding of Bip/GRP78. During the endoplasmic reticulum (ER) stress, binding of glucose regulated protein 78-kDa/binding immunoglobulin protein (GRP78/BiP) to misfolded proteins allows the activation of IRE1α, PERK, and ATF6α (lower box). Activated IRE1α cleaves 26-nucleotides from the X-box binding protein 1 (XBP1) mRNA allowing the translation of XBP1; hyper-oligomerized IRE1α executes regulated IRE1a-dependent decay (RIDD) activity on selected cytosolic mRNAs (; ). Activated PERK phosphorylates the eukaryotic initiation factor 2a (eIF2α) leading to attenuation of protein synthesis and to the preferential translation of activating transcription factor 4 (ATF4) mRNA (). ATF6α activation is achieved in the Golgi complex where it undergoes to intramembrane proteolysis-specific cleavage by site-1 protease (S1P) and S2P to produce a transcriptionally active fragment (pATF6α). XBP1, ATF4, and pATF6α are responsible for the execution of the UPR transcriptional program in the nucleus ().

Candidate Homo sapiens genes, from OCR of the figure and alias matching: EIF2A, XBP1, ATF4
Candidate Mus musculus genes, from OCR of the figure and alias matching: Eif2a, Xbp1, Atf4
